(5'-(4-amino-7,7-dimethyl-2-trifluoromethyl-7H-pyrimido(4,5-b)(1,4)oxazin-6-yl)-2',3'-dihydrospiro(cyclohexane-1,1'-inden)-4-yl)acetic acid
Macaca fascicularis, Comparative Toxicogenomics Database, MeSH C000603501

(5'-(4-amino-7,7-dimethyl-2-trifluoromethyl-7H-pyrimido(4,5-b)(1,4)oxazin-6-yl)-2',3'-dihydrospiro(cyclohexane-1,1'-inden)-4-yl)acetic acid results in increased activity of protein:
- GPT (PMID 29479035)

Effects on cell and tissue processes:
- (5'-(4-amino-7,7-dimethyl-2-trifluoromethyl-7H-pyrimido(4,5-b)(1,4)oxazin-6-yl)-2',3'-dihydrospiro(cyclohexane-1,1'-inden)-4-yl)acetic acid results in increased L-aspartate:2-oxoglutarate aminotransferase activity, in Plasma (PMID 29479035)
- (5'-(4-amino-7,7-dimethyl-2-trifluoromethyl-7H-pyrimido(4,5-b)(1,4)oxazin-6-yl)-2',3'-dihydrospiro(cyclohexane-1,1'-inden)-4-yl)acetic acid results in increased lipid droplet formation, in Jejunum, Epithelial Cells (PMID 29479035)
- (5'-(4-amino-7,7-dimethyl-2-trifluoromethyl-7H-pyrimido(4,5-b)(1,4)oxazin-6-yl)-2',3'-dihydrospiro(cyclohexane-1,1'-inden)-4-yl)acetic acid results in increased lipid droplet formation, in Jejunum, Mucous Membrane (PMID 29479035)
- (5'-(4-amino-7,7-dimethyl-2-trifluoromethyl-7H-pyrimido(4,5-b)(1,4)oxazin-6-yl)-2',3'-dihydrospiro(cyclohexane-1,1'-inden)-4-yl)acetic acid results in decreased phospholipid biosynthetic process, in Plasma (PMID 29479035)
- (5'-(4-amino-7,7-dimethyl-2-trifluoromethyl-7H-pyrimido(4,5-b)(1,4)oxazin-6-yl)-2',3'-dihydrospiro(cyclohexane-1,1'-inden)-4-yl)acetic acid results in decreased triglyceride biosynthetic process, in Plasma (PMID 29479035)
